MetaCyc pathway class: Hormone Biosynthesis

ModelSEED biochemistry holds 483 reactions in this class.

Narrower classes: γ-butyrolactone biosynthesis; Abscisic Acid Biosynthesis; Auxin Biosynthesis; Brassinosteroid Biosynthesis; Cytokinin Biosynthesis; Ethylene Biosynthesis; Gibberellin and Gibberellin Precursor Biosynthesis; Jasmonate Biosynthesis; juvenile hormone III biosynthesis; Plant Hormone Biosynthesis

Pathways whose reactions all fall in this class (73):
- (8E,10E)-dodeca-8,10-dienol biosynthesis (11 reactions)
- 5-deoxystrigol biosynthesis (5 reactions)
- A-factor γ-butyrolactone biosynthesis (4 reactions)
- abscisic acid biosynthesis (5 reactions)
- abscisic acid biosynthesis shunt (6 reactions)
- androgen biosynthesis (8 reactions)
- aspirin triggered resolvin D biosynthesis (11 reactions)
- aspirin triggered resolvin E biosynthesis (5 reactions)
- aspirin-triggered lipoxin biosynthesis (3 reactions)
- bombykol biosynthesis (3 reactions)
- brassinosteroid biosynthesis I (44 reactions)
- brassinosteroid biosynthesis II (41 reactions)
- C20 prostanoid biosynthesis (5 reactions)
- Calvin-Benson-Bassham cycle (13 reactions)
- catecholamine biosynthesis (6 reactions)
- cis-zeatin biosynthesis (9 reactions)
- cytokinin-O-glucosides biosynthesis (8 reactions)
- cytokinins 7-N-glucoside biosynthesis (14 reactions)
- cytokinins 9-N-glucoside biosynthesis (12 reactions)
- ecdysone and 20-hydroxyecdysone biosynthesis (12 reactions)
- ent -kaurene biosynthesis II (2 reactions)
- ent-kaurene biosynthesis I (2 reactions)
- estradiol biosynthesis I (via estrone) (9 reactions)
- estradiol biosynthesis II (6 reactions)
- ethylene biosynthesis I (plants) (3 reactions)
- ethylene biosynthesis II (microbes) (6 reactions)
- ethylene biosynthesis III (microbes) (8 reactions)
- ethylene biosynthesis V (engineered) (27 reactions)
- GA12 biosynthesis (12 reactions)
- geranyl diphosphate biosynthesis (1 reactions)
- Gibberellin biosynthesis (48 reactions)
- gibberellin biosynthesis I (non C-3, non C-13 hydroxylation) (5 reactions)
- gibberellin biosynthesis II (early C-3 hydroxylation) (6 reactions)
- gibberellin biosynthesis III (early C-13 hydroxylation) (7 reactions)
- gibberellin biosynthesis IV (Gibberella fujikuroi) (27 reactions)
- gibberellin biosynthesis V (3 reactions)
- glucocorticoid biosynthesis (6 reactions)
- IM-2 type γ-butyrolactones biosynthesis (5 reactions)
- indole-3-acetate biosynthesis I (3 reactions)
- indole-3-acetate biosynthesis II (16 reactions)
- indole-3-acetate biosynthesis III (bacteria) (2 reactions)
- indole-3-acetate biosynthesis IV (bacteria) (2 reactions)
- indole-3-acetate biosynthesis V (bacteria and fungi) (1 reactions)
- indole-3-acetate biosynthesis VI (bacteria) (3 reactions)
- ipsdienol biosynthesis (4 reactions)
- jasmonic acid biosynthesis (19 reactions)
- jasmonoyl-amino acid conjugates biosynthesis I (7 reactions)
- jasmonoyl-amino acid conjugates biosynthesis II (6 reactions)
- juvenile hormone III biosynthesis I (7 reactions)
- juvenile hormone III biosynthesis II (6 reactions)
- leukotriene biosynthesis (6 reactions)
- lipoxin biosynthesis (6 reactions)
- lupinate biosynthesis (1 reactions)
- methyl indole-3-acetate interconversion (2 reactions)
- mineralocorticoid biosynthesis (8 reactions)
- neoxanthin biosynthesis (2 reactions)
- oxygenic photosynthesis (19 reactions)
- pentose phosphate pathway (partial) (3 reactions)
- photosynthesis light reactions (6 reactions)
- pregnenolone biosynthesis (6 reactions)
- progesterone biosynthesis (2 reactions)
- resolvin D biosynthesis (11 reactions)
- S-adenosyl-L-methionine biosynthesis (1 reactions)
- serotonin and melatonin biosynthesis (6 reactions)
- Spodoptera littoralis pheromone biosynthesis (28 reactions)
- superpathway of gibberellin biosynthesis (35 reactions)
- superpathway of gibberellin GA12 biosynthesis (14 reactions)
- superpathway of jasmonoyl-amino acid conjugates biosynthesis (8 reactions)
- superpathway of steroid hormone biosynthesis (45 reactions)
- thyroid hormone biosynthesis (6 reactions)
- trans-zeatin biosynthesis (15 reactions)
- virginiae butanolide type γ-butyrolactones biosynthesis (5 reactions)
- vitamin D3 biosynthesis (6 reactions)